Characterised fungal biosynthetic genes: beticolin 1 (FunBGCs)

Organism: Cercospora sp. JNU001

Genes, in cluster order
- BTG15 (WAU16875.1): FAD-dependent monooxygenase BTG15

References: PMID 35862137